Pathway figure: Models for Smac-mimetic (SM) and ARTS-mimetic (AM) mode of action
Paper: Targeting XIAP for Promoting Cancer Cell Death—The Story of ARTS and SMAC. Ruqaia Abbas, et al. Cells. 2020 Mar;9(3):663. PMC7140716, F2
Text mining of the figure suggests these Homo sapiens genes: FADD, TRAF2, TRAF3, TRADD, RIPK1, XIAP, RIPK3, RELB, AN
Text mining of the figure suggests these Mus musculus genes: Fadd, Traf2, Traf3, Tradd, Ripk1, Xiap, Ripk3, Relb

Caption: Models for Smac-mimetic (SM) and ARTS-mimetic (AM) mode of action. (A) Smac-mimetic (SM) mode of action. Treatment with Smac mimetics inhibits the NF-κB canonical pathway (right) by binding and degrading cIAPs. This prevents the ubiquitylation of RIPK1 (non-degradative, brown Ub) and leads to the formation of a complex containing RIPK1, caspase 8, and FADD, which promotes apoptosis. In addition, Smac mimetics-induced-degradation of cIAPs prevent the degradation of NIK (NF-κB inducing kinase), which in turn stabilizes NIK and activates the non-canonical NF-κB pathway (left). The stabilized NIK phosphorylates IKKα, which in turn phosphorylates p100 and generates the p52 protein. RelB-p52 heterodimers then translocate to the nucleus and activate the expression of NF-kB pro-apoptotic target genes. NF-kB-mediated-induction of TNFα results in activation of the TNF-receptor (TNFR) extrinsic pathway. This activation induces formation of the complex containing RIPK1, caspase-8, and FADD, which promotes apoptosis. Cells expressing high levels of RIPK3 undergo necroptosis. Smac mimetics can also bind XIAP and hence may contribute to de-repression of caspases to induce apoptosis. Figures were generated using biorender.com. (B) ARTS-mimetics (AM) mode of action. AM bind XIAP, which may induce an allosteric conformational change resulting in activation of XIAP E3 ligase activity. This leads to auto-ubiquitylation and proteasomal degradation of XIAP. In addition, the XIAP-AM complex can bring XIAP into close proximity with Bcl-2 which allows its ubiquitylation and proteasome-mediated degradation leading to apoptosis. Figures were generated using biorender.com.
